Data on one enzyme class from the literature (BRENDA) (part 2 of 4)
Reaction: R-CN + 2 H2O = R-COOH + NH3

Substrates and products (continued):
- cinnamonitrile + 2 H2O -> cinnamic acid + NH3 (activity is 8fold higher compared to activity with 3-cyanopyridine); Cupriavidus necator [Fan 2017]
- cinnamonitrile + H2O -> cinnamate + NH3 (28% activity compared to glutaronitrile); uncultured bacterium [Bayer 2011]
- cinnamonitrile + H2O -> cinnamate + NH3 (31.2% of the activity with crotononitrile); Rhodococcus rhodochrous [Kobayashi 1990]
- cis-crotononitrile + H2O -> crotonic acid + NH3; Rhodococcus rhodochrous, Rhodococcus rhodochrous BX2 [Fang 2015]
- crotonitrile + H2O -> ? (7% activity compared to glutaronitrile); uncultured bacterium [Bayer 2011]
- crotonitrile + H2O -> crotonic acid + NH3; Rhodococcus rhodochrous, Rhodococcus rhodochrous K22, Streptomyces sp., Streptomyces sp. MTCC 7546 [Kobayashi 1992, Kobayashi 1990, Khandelwal 2007]
- cyano-5-valeramide + H2O -> glutaric acid 5-amide + NH3 (at 28% of the activity with adiponitrile); Comamonas testosteroni [Levy-Schil 1995]
- cyano-5-valeric acid + H2O + H2O -> ? (at 28% of the activity with adiponitrile); Comamonas testosteroni [Levy-Schil 1995]
- cyanoacetic acid ethyl ester + H2O -> acetic acid ethyl ester + NH3 (117% of the activity withcrotononitrile); Rhodococcus rhodochrous [Kobayashi 1990]
- cyanopyrazine + H2O -> pyrazine-2-carboxylate + NH3 (17.3% of the activity with crotononitrile); Rhodococcus rhodochrous [Kobayashi 1990]
- cyclopentanecarbonitrile + H2O -> cyclopentanoic acid + NH3 (11.7% of the activity with crotononitrile); Rhodococcus rhodochrous [Kobayashi 1990]
- cyclopentanocarbonitrile + H2O -> cyclopentanocarbonate + NH3; Meyerozyma guilliermondii [Dias 2000]
- cyclopropanecarbonitrile + H2O -> cyclopropanoic acid + NH3 (22.9% of the activity with crotononitrile); Rhodococcus rhodochrous [Kobayashi 1990]
- diaminomaleonitrile + H2O -> diaminomaleic acid + NH3 (18.6% of the activity with crotononitrile); Rhodococcus rhodochrous [Kobayashi 1990]
- dimethylaminopropionitrile + 2 H2O -> dimethylaminopropionic acid + NH3 (50.5% compared to the activity with 3-cyanopyridine); Thermotoga maritima [Chen 2015]
- dimethylmalononitrile + H2O -> dimethylmalonic acid + NH3; Synechocystis sp. [Mukherjee 2006]
- diphenylacetonitrile + H2O -> diphenylacetic acid + NH3 (72% activity compared to benzonitrile); Fusarium proliferatum [Yusuf 2015]
- dodecanenitrile + 2 H2O -> dodecanoic acid + NH3 (activity is 2.46fold higher as compared to activity with 3-cyanopyridine); Pannonibacter carbonis [Liu 2019]
- dodecanenitrile + H2O -> dodecanoate + NH3 (13.5% activity compared to 3-cyanopyridine); Cereibacter sphaeroides [Wang 2014]
- fumaronitrile + 4 H2O -> fumaric acid + 2 NH3 (activity is 2.21fold higher as compared to activity with 3-cyanopyridine); Pannonibacter carbonis [Liu 2019]
- fumaronitrile + 4 H2O -> fumaric acid + 2 NH3 (activity is 36fold higher compared to activity with 3-cyanopyridine); Cupriavidus necator [Fan 2017]
- fumaronitrile + H2O -> fumarate + NH3 (209.8 activity compared to 3-cyanopyridine); Cereibacter sphaeroides [Wang 2014]
- fumaronitrile + H2O -> fumaric acid + NH3; Pyrococcus abyssi, Pyrococcus abyssi GE5 / CNCM I-1302 / DSM 25543, Synechocystis sp., Streptomyces sp., Streptomyces sp. MTCC 7546, Pseudomonas fluorescens, Pseudomonas fluorescens Pf-5 [Mueller 2006, Mukherjee 2006, Khandelwal 2007, Kim 2009]
- fumaronitrile + H2O -> fumaric acid + NH3 (100% activity); Acidovorax facilis, Acidovorax facilis 72W [Thuku 2009]
- fumaronitrile + H2O -> fumaric acid + NH3 (12000% activity compared to benzonitrile); Synechocystis sp. [Thuku 2009]
- fumaronitrile + H2O -> fumaric acid + NH3 (27.4% of the activity with crotononitrile); Rhodococcus rhodochrous [Kobayashi 1990]
- fumaronitrile + H2O -> fumaric acid + NH3 (preferred substrate); Pyrococcus abyssi, Pyrococcus abyssi GE5 / CNCM I-1302 / DSM 25543 [Mueller 2006]
- fumaronitrile + H2O best substrate; products: fumarate + NH3; Synechocystis sp. [Zhang 2014]
- glutaramide + H2O -> ?; Meyerozyma guilliermondii [Dias 2000]
- glutaronitrile + H2O -> glutarate + NH3; Rhodococcus rhodochrous, Rhodococcus rhodochrous K22, Pseudomonas sp., Pseudomonas sp. S1, Meyerozyma guilliermondii, Meyerozyma guilliermondii UFMG-Y65, Pseudomonas fluorescens [Kobayashi 1992, Dhillon 1999, Dias 2000, Yeom 2008, Kim 2009]
- glutaronitrile + H2O -> glutarate + NH3 (100% activity); uncultured bacterium [Bayer 2011]
- glutaronitrile + H2O -> glutarate + NH3 (345% of the activity with crotononitrile); Rhodococcus rhodochrous [Kobayashi 1990]
- glutaronitrile + H2O -> glutaric acid + NH3; Rhodococcus rhodochrous, Streptomyces sp. [Yeom 2008, Khandelwal 2007]
- glutaronitrile + H2O -> glutaric acid + NH3 (319% activity compared to benzonitrile); Fusarium proliferatum [Yusuf 2015]
- glycolonitrile + 2 H2O -> glycolic acid + NH3 (activity is 15.9fold higher compared to activity with 3-cyanopyridine); Cupriavidus necator [Fan 2017]
- glycolonitrile + 2 H2O -> glycolic acid + NH3 (preferred substrate); Alcaligenes sp., Rhodococcus erythropolis, Rhodococcus erythropolis CGMCC 1.2362, Alcaligenes sp. ECU0401 [He 2011]
- glycolonitrile + H2O -> ammonium glycolate + ? (40% of the activity with acrylonitrile); Rhodococcus rhodochrous, Rhodococcus rhodochrous tg1-A6 [Luo 2008]
- heptanenitrile + H2O -> heptanoic acid + NH3; Synechocystis sp. [Mukherjee 2006]
- hexanedinitrile + 2 H2O -> ? (111% compared to the activity with 3-cyanopyridine); Thermotoga maritima [Chen 2015]
- hexanenitrile + H2O -> hexanoic acid + NH3; Synechocystis sp. [Mukherjee 2006]
- hydrocinnamonitrile + H2O -> hydrocinnamic acid + NH3; Streptomyces sp. [Khandelwal 2007]
- iminodiacetonitrile + 2 H2O -> iminodiacetic acid + 2 NH3 (25% of the activity with acrylonitrile); Rhodococcus rhodochrous, Rhodococcus rhodochrous tg1-A6 [Luo 2008]
- iminodiacetonitrile + 2 H2O -> iminodiacetic acid + 2 NH3 (261% of the activity with crotononitrile); Rhodococcus rhodochrous [Kobayashi 1990]
- iminodiacetonitrile + 2 H2O -> iminodiacetic acid + NH3 (activity is 2.34fold higher as compared to activity with 3-cyanopyridine); Pannonibacter carbonis [Liu 2019]
- iminodiacetonitrile + 4 H2O -> iminodiacetic acid + 2 NH3 (activity is 39% compared to activity with 3-cyanopyridine); Cupriavidus necator [Fan 2017]
- indole-3-acetonitrile + 2 H2O -> indol-3-acetic acid + NH3 (activity is 48% compared to activity with 3-cyanopyridine); Cupriavidus necator [Fan 2017]
- isobutyramide + H2O -> ?; Meyerozyma guilliermondii [Dias 2000]
- isobutyronitrile + H2O -> isobutyrate + NH3; Streptomyces sp. [Khandelwal 2007]
- isobutyronitrile + H2O -> isobutyrate + NH3 (6.74% of the activity with crotononitrile); Rhodococcus rhodochrous [Kobayashi 1990]
- isobutyronitrile + H2O -> isobutyric acid + NH3; Meyerozyma guilliermondii [Dias 2000]
- isocapronitrile + H2O -> isohexanoate + NH3 (41.5% of the activity with crotononitrile); Rhodococcus rhodochrous [Kobayashi 1990]
- isophthalonitrile + H2O -> isophthalate + NH3 (66.1% of the activity with crotononitrile); Rhodococcus rhodochrous [Kobayashi 1990]
- isovaleronitrile + H2O -> isovaleric acid + NH3; Streptomyces sp. [Khandelwal 2007]
- m-tolunitrile + H2O -> m-methylbenzoate + NH3; Rhodococcus rhodochrous [Yeom 2008]
- malonitrile + H2O -> malonic acid + NH3; Pyrococcus abyssi [Thuku 2009]
- malononitrile + 2 H2O -> malonic acid + NH3 (120.5% compared to the activity with 3-cyanopyridine); Thermotoga maritima [Chen 2015]
- malononitrile + H2O -> malonic acid + NH3; Pyrococcus abyssi, Pyrococcus abyssi GE5 / CNCM I-1302 / DSM 25543 [Mueller 2006]
- malononitrile + H2O -> malonic acid + NH3 (45.1% of the activity with crotononitrile); Rhodococcus rhodochrous [Kobayashi 1990]
- malononitrile + H2O -> malonic acid + NH3 (preferred substrate); Pyrococcus abyssi, Pyrococcus abyssi GE5 / CNCM I-1302 / DSM 25543 [Mueller 2006]
- mandelonitrile + 2 H2O -> mandelic acid + NH3; Streptomyces sp., Streptomyces sp. MTCC 7546 [Khandelwal 2007]
- mandelonitrile + 2 H2O -> mandelic acid + NH3 (69% activity compared to benzonitrile); Fusarium proliferatum, Fusarium proliferatum AUF-2 [Yusuf 2015]
- metacrylonitrile + H2O -> metacrylic acid + NH3; Meyerozyma guilliermondii [Dias 2000]
- methacrylonitrile + H2O -> methacrylic acid + NH3 (143% of the activity with crotononitrile); Rhodococcus rhodochrous, Rhodococcus rhodochrous K22 [Kobayashi 1990]
- methoxyacetonitrile + H2O -> methoxyacetate + NH3 (37.4% of the activity with crotononitrile); Rhodococcus rhodochrous [Kobayashi 1990]
- N-butyronitrile + 2 H2O -> N-butyric acid + NH3; Alcaligenes sp., Rhodococcus erythropolis, Rhodococcus erythropolis CGMCC 1.2362, Alcaligenes sp. ECU0401 [He 2011]
- N-methyl-beta-alaninenitrile + H2O -> N-methyl-beta-Ala + NH3 (11.4% of the activity with crotononitrile); Rhodococcus rhodochrous [Kobayashi 1990]
- pentanenitrile + 2 H2O -> pentanoic acid + NH3 (56.3% compared to the activity with 3-cyanopyridine); Thermotoga maritima [Chen 2015]
- pentanenitrile + 2 H2O -> pentanoic acid + NH3 (activity is 2.39fold higher as compared to activity with 3-cyanopyridine); Pannonibacter carbonis [Liu 2019]
- pentanenitrile + H2O -> pentanoate + NH3 (62% activity compared to 3-cyanopyridine); Cereibacter sphaeroides [Wang 2014]
- phenylacetonitrile + 2 H2O -> phenylacetate + NH3 (27.3% of the activity with crotononitrile); Rhodococcus rhodochrous [Kobayashi 1990]
- phenylacetonitrile + 2 H2O -> phenylacetic acid + NH3; Pseudomonas sp., Pseudomonas sp. S1 [Dhillon 1999]
- phenylacetonitrile + 2 H2O -> phenylacetic acid + NH3 (16.3% compared to the activity with 3-cyanopyridine); Thermotoga maritima [Chen 2015]
- phenylacetonitrile + 2 H2O -> phenylacetic acid + NH3 (5% of the activity as compared to acrylonitrile); Achromobacter denitrificans, Achromobacter denitrificans C-32 [Novikov 2017]
- phenylacetonitrile + 2 H2O -> phenylacetic acid + NH3 (best substrate for nitC2-encoded nitrilase. Activity is 16.7fold higher as compared to activity with acrylonitrile); Achromobacter denitrificans, Achromobacter denitrificans C-32 [Novikov 2017]
- pimelonitrile + 4 H2O -> pimelic acid + 2 NH3 (activity is 85% compared to activity with 3-cyanopyridine); Cupriavidus necator [Fan 2017]
- pimelonitrile + H2O -> pimelic acid + NH3 (27.3% of the activity with crotononitrile); Rhodococcus rhodochrous [Kobayashi 1990]
- piperonylonitrile + H2O -> (3,4-methylenedioxy)benzoate + NH3 (6.8% of the activity with crotononitrile); Rhodococcus rhodochrous [Kobayashi 1990]
- potassium cyanide + H2O -> ?; Pseudomonas sp. [Dhillon 1999]
- propionitrile + 2 H2O -> propionic acid + NH3 (33.2% compared to the activity with 3-cyanopyridine); Thermotoga maritima [Chen 2015]
- propionitrile + H2O -> ? (5% activity compared to glutaronitrile); uncultured bacterium [Bayer 2011]
- propionitrile + H2O -> propionate + NH3; Pseudomonas fluorescens, Pseudomonas fluorescens Pf-5 [Kim 2009]
- propionitrile + H2O -> propionate + NH3 (12.7% of the activity with crotononitrile); Rhodococcus rhodochrous [Kobayashi 1990]
- propionitrile + H2O -> propionate + NH3 (at 6% of the activity with acrylonitrile); Comamonas testosteroni [Levy-Schil 1995]
- propionitrile + H2O -> propionic acid + NH3; Meyerozyma guilliermondii, Streptomyces sp. [Dias 2000, Khandelwal 2007]
- propionitrile + H2O -> propionic acid + NH3 (416% activity); Fusarium proliferatum [Yusuf 2015]
- R-CN + H2O -> R-COOH + NH3 (enzyme uses both aliphatic and aromatic nitriles, no formation of amide intermediate); Pseudomonas sp. [Dhillon 1999]
- racemic Ibu-CN + 2 H2O -> ibuprofen + NH3 (100% activity); Acinetobacter sp., Acinetobacter sp. AK226 [Thuku 2009]
- sebaconitrile + 4 H2O -> sebaconic acid + 2 NH3 (activity is 1.66fold higher compared to activity with 3-cyanopyridine); Cupriavidus necator [Fan 2017]
- sebaconitrile + 4 H2O -> sebaconic acid + 2 NH3 (activity is 1.92fold higher as compared to activity with 3-cyanopyridine); Pannonibacter carbonis [Liu 2019]
- sebaconitrile + H2O -> ? + NH3; Rhodococcus rhodochrous, Pseudomonas fluorescens [Yeom 2008, Kim 2009]
- sebaconitrile + H2O -> ? + NH3 (15.7% of the activity with crotononitrile); Rhodococcus rhodochrous [Kobayashi 1990]
- sebaconitrile + H2O -> sebaconic acid + NH3; Streptomyces sp. [Khandelwal 2007]
- suberonitrile + H2O -> decanedioic acid + NH3 (21.4% of the activity with crotononitrile); Rhodococcus rhodochrous [Kobayashi 1990]
- succinamide + H2O -> ?; Meyerozyma guilliermondii [Dias 2000]
- succinodinitrile + H2O -> ?; Pseudomonas sp. [Dhillon 1999]
- succinonitrile + 2 H2O -> succinic acid + NH3 (137.7% compared to the activity with 3-cyanopyridine); Thermotoga maritima [Chen 2015]
- succinonitrile + 4 H2O -> succinic acid + 2 NH3 (activity is 1.97fold higher compared to activity with 3-cyanopyridine); Cupriavidus necator [Fan 2017]
- succinonitrile + 4 H2O -> succinic acid + 2 NH3 (activity is 2.64fold higher as compared to activity with 3-cyanopyridine); Pannonibacter carbonis [Liu 2019]
- succinonitrile + H2O -> succinate + NH3; Rhodococcus rhodochrous, Pseudomonas fluorescens, Pseudomonas fluorescens Pf-5 [Yeom 2008, Kim 2009]
- succinonitrile + H2O -> succinate + NH3 (271% of the activity with crotononitrile); Rhodococcus rhodochrous [Kobayashi 1990]
- succinonitrile + H2O -> succinate + NH3 (66.3% activity compared to 3-cyanopyridine); Cereibacter sphaeroides, Cereibacter sphaeroides LHS-305 [Wang 2014]
- succinonitrile + H2O -> succinate + NH3 (76% activity compared to glutaronitrile); uncultured bacterium [Bayer 2011]
- succinonitrile + H2O -> succinic acid + NH3; Streptomyces sp. [Khandelwal 2007]
- succinonitrile + H2O -> succinic acid + NH3 (best substrate); Meyerozyma guilliermondii [Dias 2000]
- thiophene-3-carbonitrile + 2 H2O -> thiophene-3-carboxylic acid + NH3 (activity is 2.42fold higher as compared to activity with 3-cyanopyridine); Pannonibacter carbonis [Liu 2019]
- thiophene-3-carbonitrile + H2O -> ? (51.2% activity compared to 3-cyanopyridine); Cereibacter sphaeroides [Wang 2014]
- trans-crotononitrile + H2O -> crotonic acid + NH3; Rhodococcus rhodochrous, Rhodococcus rhodochrous BX2 [Fang 2015]
- valeronitrile + 2 H2O -> valeric acid + NH3 (activity is 99% compared to activity with 3-cyanopyridine); Cupriavidus necator [Fan 2017]
- valeronitrile + H2O -> pentanoate + NH3 (40.8% of the activity with crotononitrile); Rhodococcus rhodochrous [Kobayashi 1990]
- valeronitrile + H2O -> valeric acid + NH3; Synechocystis sp. [Mukherjee 2006]
- valeronitrile + H2O -> valeric acid + NH3 (25% compared to the activity with 3-hexenedinitrile); Pseudomonas fluorescens [Brunner 2018]

Metals and ions:
- enzyme contains no metal; Rhodococcus rhodochrous [Kobayashi 1990]
- AgNO3 (1 mM, 1.97fold activation); Pannonibacter carbonis [Liu 2019]
- Ca2+ (about 115% activity at 1 mM); Fusarium proliferatum [Yusuf 2015]
- CoCl2 (1 mM, 1.08fold activation); Pannonibacter carbonis [Liu 2019]
- CuCl2 (1 mM, 1.28fold activation); Pannonibacter carbonis [Liu 2019]
- Fe2+ (1 mM, 1.2fold activation); Thermotoga maritima [Chen 2015]
- Fe2+ (about 110% activity at 1 mM); Fusarium proliferatum [Yusuf 2015]
- Fe3+ (about 125% activity at 1 mM); Fusarium proliferatum [Yusuf 2015]
- HgCl2 (1 mM, 3.2fold activation); Pannonibacter carbonis [Liu 2019]
- Mg2+ (about 125% activity at 1 mM); Fusarium proliferatum [Yusuf 2015]
- Mn2+ (about 120% activity at 1 mM); Fusarium proliferatum [Yusuf 2015]
- NiCl2 (1 mM, 1.67fold activation); Pannonibacter carbonis [Liu 2019]
- Zn2+ (about 120% activity at 1 mM); Fusarium proliferatum [Yusuf 2015]

Activators (+):
- there is no appreciable variation in the activity of enzyme at any concentration of glycerol; Streptomyces sp. [Khandelwal 2007]
- 2-mercaptoethanol (activates at 1 mM); Pyrococcus abyssi [Mueller 2006]
- Benzonitrile; Rhodococcus rhodochrous [Thuku 2009]
- Benzonitrile (inducer of nitrilase production); Streptomyces sp. [Khandelwal 2007]
- dithiothreitol (1 mM, 23% inhibition); Pyrococcus abyssi [Mueller 2006]
- dithiothreitol (activates at 1 mM); Pyrococcus abyssi [Mueller 2006]
- DTT (1 mM, 1.18fold activation); Pannonibacter carbonis [Liu 2019]
- EDTA (1 mM, 1.35fold activation); Pannonibacter carbonis [Liu 2019]
- EDTA (about 130% activity at 1 mM); Fusarium proliferatum [Yusuf 2015]
- ethylene glycol (20% increase of activity at 10% ethylene glycol); Pyrococcus abyssi [Mueller 2006]
- glycerin (1% (v/v), 1.3fold activation); Pannonibacter carbonis [Liu 2019]
- Isopropanol (1% (v/v), 1.2fold activation); Pannonibacter carbonis [Liu 2019]
- L-cysteine (1 mM, 1.29fold activation); Pannonibacter carbonis [Liu 2019]
- L-cysteine (activates at 1 mM); Pyrococcus abyssi [Mueller 2006]
- L-glutathione (1 mM, 1.27fold activation); Pannonibacter carbonis [Liu 2019]
- n-hexane (1% (v/v), 1.1fold activation); Pannonibacter carbonis [Liu 2019]
- SDS (1% (v/v), 1.4fold activation); Pannonibacter carbonis [Liu 2019]
- Span-80 (1% (v/v), 1.2fold activation); Pannonibacter carbonis [Liu 2019]

Inhibitors (-):
- EDTA and NaN3 have no influence on activity; Pyrococcus abyssi [Mueller 2006]
- Nit1 is not or very weakly affected by Na+, Ca2+, Mg2+, and Fe3+; uncultured bacterium [Bayer 2011]
- minimal inhibition concentration MIC values of nitrile and amide substrates, the values lay between 150 mM and 2200 mM, overview; Meyerozyma guilliermondii [Dias 2000]
- 2-mercaptoethanol (1 mM, 25% inhibition); Thermotoga maritima [Chen 2015]
- 2-mercaptoethanol (5 mM, 29% inhibition); Pyrococcus abyssi [Mueller 2006]
- 5,5'-dithiobis(2-nitrobenzoate) (complete inhibition at 5 mM); Pyrococcus abyssi [Mueller 2006]
- acetone (10%, complete inhibition; complete inhibition at 10% acetone); Pyrococcus abyssi [Mueller 2006]
- acetone (25% (v/v), about 40% inhibition); Cupriavidus necator [Fan 2017]
- acetone (5%, about 60% inhibition); Thermotoga maritima [Chen 2015]
- Ag+ (1 mM, complete inhibition; complete inhibition at 1 mM); Pyrococcus abyssi [Mueller 2006]
- Ag+ (1% residual activity at 5 mM); Cereibacter sphaeroides [Wang 2014]
- Ag+ (5 mM, 94% inhibition); Cupriavidus necator [Fan 2017]
- Ag+ (5% residual activity at 1 mM); uncultured bacterium [Bayer 2011]
- Ag+ (complete inhibition at 1 mM); Fusarium proliferatum [Yusuf 2015]
- Ba2+ (1 mM, 18% inhibition); Thermotoga maritima [Chen 2015]
- Ba2+ (about 55% residual activity at 1 mM); Fusarium proliferatum [Yusuf 2015]
- BaCl2 (5 mM, 35% inhibition); Pannonibacter carbonis [Liu 2019]
- Ca2+ (1 mM, 20% inhibition; 75% residual activity at 5 mM); Pyrococcus abyssi [Mueller 2006]
- Ca2+ (5 mM, 97% inhibition); Cupriavidus necator [Fan 2017]
- Ca2+ (60% residual activity at 5 mM); Cereibacter sphaeroides [Wang 2014]
- CaCl2 (5 mM, 34% inhibition); Pannonibacter carbonis [Liu 2019]
- chloroform (5%, about 90% inhibition); Thermotoga maritima [Chen 2015]
- Co2+ (1 mM, 21% inhibition); Thermotoga maritima [Chen 2015]
- Co2+ (1 mM, 8% residual activity); Pseudomonas fluorescens [Kim 2009]
- Co2+ (5 mM, 15% inhibition); Cupriavidus necator [Fan 2017]
- Co2+ (75% residual activity at 5 mM); Cereibacter sphaeroides [Wang 2014]
- Co2+ (about 65% residual activity at 1 mM); Fusarium proliferatum [Yusuf 2015]
- Cr3+ (5 mM, 40% inhibition; 60% residual activity at 5 mM); Pyrococcus abyssi [Mueller 2006]
- Cu2+ (1 mM, 85% inhibition); Thermotoga maritima [Chen 2015]
- Cu2+ (1 mM, no residual activity); Pseudomonas fluorescens [Kim 2009]
- Cu2+ (43% residual activity at 5 mM); Cereibacter sphaeroides [Wang 2014]
- Cu2+ (5 mM, 70% inhibition); Cupriavidus necator [Fan 2017]
- Cu2+ (about 75% residual activity at 1 mM); Fusarium proliferatum [Yusuf 2015]
- Dichloromethane (about 30% residual activity at 5% (v/v)); Fusarium proliferatum [Yusuf 2015]
- dimethyl sulfoxide (15% (v/v),about 35% inhibition); Cupriavidus necator [Fan 2017]
- dithiothreitol (5 mM, 50% inhibition); Pyrococcus abyssi [Mueller 2006]
- DMSO (5%, about 45% inhibition); Thermotoga maritima [Chen 2015]
- DTNB (5 mM, complete inhibition); Pyrococcus abyssi [Mueller 2006]
- DTT (5 mM, 37% inhibition); Pannonibacter carbonis [Liu 2019]
- EDTA (1 mM, 17% inhibition); Thermotoga maritima [Chen 2015]
- EDTA (63% residual activity at 5 mM); Cereibacter sphaeroides [Wang 2014]
- EDTA (84% residual activity at 1 mM); uncultured bacterium [Bayer 2011]
- ethanol (25% (v/v), about 20% inhibition); Cupriavidus necator [Fan 2017]
- ethanol (5%, about 10% inhibition); Thermotoga maritima [Chen 2015]
- ethanol (57% inhibition at 30%, complete inhibition at 50%; complete inhibition at 50% ethanol); Pyrococcus abyssi [Mueller 2006]
- ethanol (about 55% residual activity at 5% (v/v)); Fusarium proliferatum [Yusuf 2015]
- ether (5%, about 70% inhibition); Thermotoga maritima [Chen 2015]
- ethyl acetate (5%, about 85% inhibition); Thermotoga maritima [Chen 2015]
- ethylene glycol (80% inhibition at 50%; 80% inhibition at 50% ethylene glycol); Pyrococcus abyssi [Mueller 2006]
- Fe2+ (40% residual activity at 5 mM; 5 mM, 60% inhibition); Pyrococcus abyssi [Mueller 2006]
- Fe2+ (44% residual activity at 5 mM); Cereibacter sphaeroides [Wang 2014]
- Fe2+ (5 mM, 51% inhibition); Cupriavidus necator [Fan 2017]
- Fe2+ (72% residual activity at 1 mM); uncultured bacterium [Bayer 2011]
- Fe3+ (1 mM, 8% inhibition); Thermotoga maritima [Chen 2015]
- FeCl3 (5 mM, 23% inhibition); Pannonibacter carbonis [Liu 2019]
- FeSO4 (5 mM, 47% inhibition); Pannonibacter carbonis [Liu 2019]
- glycerin (5% (v/v), 52% inhibition); Pannonibacter carbonis [Liu 2019]
- glycerol (5%, about 40% inhibition); Thermotoga maritima [Chen 2015]
- hexane (about 20% residual activity at 5% (v/v)); Fusarium proliferatum [Yusuf 2015]
- Hg2+ (1 mM, 10% residual activity); Pseudomonas fluorescens [Kim 2009]
- Hg2+ (1 mM, complete inhibition; complete inhibition at 1 mM); Pyrococcus abyssi [Mueller 2006]
- HgCl2 (inhibition partially reversed by DTT, 2-mercaptoethanol, or reduced glutathione); Rhodococcus rhodochrous [Kobayashi 1990]
- iodacetamide (complete inhibition at 5 mM); Pyrococcus abyssi [Mueller 2006]
- iodacetate (complete inhibition at 5 mM); Pyrococcus abyssi [Mueller 2006]
- iodoacetamide (5 mM, complete inhibition); Pyrococcus abyssi [Mueller 2006]
- iodoacetate (5 mM, complete inhibition); Pyrococcus abyssi [Mueller 2006]
- Isopropanol (25% (v/v), about 10% inhibition); Cupriavidus necator [Fan 2017]
- Isopropanol (5%, about 30% inhibition); Thermotoga maritima [Chen 2015]
- KCl (5 mM, 58% inhibition); Pannonibacter carbonis [Liu 2019]
- L-Cys (5 mM, 27% inhibition); Pyrococcus abyssi [Mueller 2006]
- L-cysteine (1 mM, 6% inhibition); Thermotoga maritima [Chen 2015]
- L-glutathione (1 mM, 17% inhibition); Thermotoga maritima [Chen 2015]
- Li+ (5 mM, 37% inhibition); Cupriavidus necator [Fan 2017]
- Li+ (about 80% residual activity at 1 mM); Fusarium proliferatum [Yusuf 2015]
- Malononitrile (concentrations above 12 mM have a strong inhibitory effect; strong inhibition at 12 mM); Pyrococcus abyssi [Mueller 2006]
- methanol (25% (v/v), about 20% inhibition); Cupriavidus necator [Fan 2017]
- methanol (5%, about 30% inhibition); Thermotoga maritima [Chen 2015]
- methanol (about 75% residual activity at 5% (v/v)); Fusarium proliferatum [Yusuf 2015]
- methanol (complete inhibition at 30%; complete inhibition at 30% methanol); Pyrococcus abyssi [Mueller 2006]
- Mg2+ (5 mM, 31% inhibition); Cupriavidus necator [Fan 2017]
- Mg2+ (93% residual activity at 5 mM); Cereibacter sphaeroides [Wang 2014]
- MgCl2 (5 mM, 18% inhibition); Pannonibacter carbonis [Liu 2019]
- Mn2+ (1 mM, 65% inhibition); Thermotoga maritima [Chen 2015]
- Mn2+ (5 mM, 61% inhibition); Cupriavidus necator [Fan 2017]
- MnCl2 (5 mM, 50% inhibition); Pannonibacter carbonis [Liu 2019]
- N-ethylmaleimide (0.1 mM, 48% residual activity); Pseudomonas fluorescens [Kim 2009]
- n-hexane (5% (v/v), 6% inhibition); Pannonibacter carbonis [Liu 2019]
- NaCl (5 mM, 26% inhibition); Pannonibacter carbonis [Liu 2019]
- NH3 (inhibition partially reversed by DTT, 2-mercaptoethanol, or reduced glutathione); Rhodococcus rhodochrous [Kobayashi 1990]
- Ni2+ (1 mM, 60% inhibition); Thermotoga maritima [Chen 2015]
- Ni2+ (5 mM, 47% inhibition); Cupriavidus necator [Fan 2017]
- Ni2+ (87% residual activity at 5 mM); Cereibacter sphaeroides [Wang 2014]
- Ni2+ (about 60% residual activity at 1 mM); Fusarium proliferatum [Yusuf 2015]
- p-chloromercuribenzoate (complete inhibition at 1 mM); Pyrococcus abyssi [Mueller 2006]
- p-hydroxymercuribenzoate (1 mM, complete inhibition; complete inhibition at 1 mM); Pyrococcus abyssi [Mueller 2006]
- PCMB; Rhodococcus rhodochrous [Kobayashi 1990]
- PCMB (1 mM, complete inhibition); Pyrococcus abyssi [Mueller 2006]
- phenyl hydrazine (53% residual activity at 5 mM; 5 mM, 47% inhibition); Pyrococcus abyssi [Mueller 2006]
- PMSF (1 mM, 51% inhibition); Thermotoga maritima [Chen 2015]
- Propanol (about 22% residual activity at 5% (v/v)); Fusarium proliferatum [Yusuf 2015]
- pyridoxal 5'-phosphate (0.1 mM, 30% residual activity); Pseudomonas fluorescens [Kim 2009]
- SDS (1 mM, 63% inhibition); Thermotoga maritima [Chen 2015]
- SDS (5% (v/v), 37% inhibition); Pannonibacter carbonis [Liu 2019]
- tetrahydrofuran (10% (v/v), about 95% inhibition); Cupriavidus necator [Fan 2017]
- Toluene (about 5% residual activity at 5% (v/v)); Fusarium proliferatum [Yusuf 2015]
- Triton X-100 (1 mM, 65% inhibition); Thermotoga maritima [Chen 2015]
- Triton X-100 (5% (v/v), 14% inhibition); Pannonibacter carbonis [Liu 2019]
- Tween-20 (1 mM, 54% inhibition); Thermotoga maritima [Chen 2015]
- Tween-80 (1 mM, 57% inhibition); Thermotoga maritima [Chen 2015]
- Zn2+ (1 mM, 54% inhibition); Thermotoga maritima [Chen 2015]
- Zn2+ (1 mM, no residual activity); Pseudomonas fluorescens [Kim 2009]
- Zn2+ (19% residual activity at 5 mM); Cereibacter sphaeroides [Wang 2014]
- Zn2+ (5 mM, 47% inhibition); Cupriavidus necator [Fan 2017]
- ZnCl2 (5 mM, 32% inhibition); Pannonibacter carbonis [Liu 2019]

IC50:
- 150-2200 mM (minimal inhibition concentration MIC values of nitrile and amide substrates, the values lay between 150 mM and 2200 mM, overview); Meyerozyma guilliermondii [Dias 2000]

KM:
- kinetics; Pseudomonas sp. [Dhillon 1999]
- 0.4 mM for 3-Cyanopyridine (pH 7.0, 30°C); Cupriavidus necator [Fan 2017]
- 0.47 mM for m-tolunitrile (mutant Y142V, pH 7.5, 25°C); Rhodococcus rhodochrous [Yeom 2008]
- 0.49 mM for Benzonitrile (mutant Y142V, pH 7.5, 25°C); Rhodococcus rhodochrous [Yeom 2008]
- 0.61 mM for m-tolunitrile (mutant Y142A, pH 7.5, 25°C); Rhodococcus rhodochrous [Yeom 2008]
- 0.688 mM for adiponitrile (mutant enzyme Y142F); Rhodococcus rhodochrous [Yeom 2008]
- 0.69 mM for adiponitrile (mutant Y142F, pH 7.5, 25°C); Rhodococcus rhodochrous [Yeom 2008]
- 0.75 mM for potassium cyanide (pH 7.0, 37°C, partially purified enzyme); Pseudomonas sp. [Dhillon 1999]
- 0.82 mM for 2-Cyanopyridine (mutant Y142A, pH 7.5, 25°C); Rhodococcus rhodochrous [Yeom 2008]
- 0.85 mM for adiponitrile (mutant K9A, pH 7.5, 25°C); Rhodococcus rhodochrous [Yeom 2008]
- 0.91 mM for Benzonitrile (mutant L79A, pH 7.5, 25°C); Rhodococcus rhodochrous [Yeom 2008]
- 0.92 mM for adiponitrile (mutant L79A, pH 7.5, 25°C); Rhodococcus rhodochrous [Yeom 2008]
- 0.93 mM for adiponitrile (wild-type, pH 7.5, 25°C); Rhodococcus rhodochrous [Yeom 2008]
- 0.933 mM for adiponitrile (wild type enzyme); Rhodococcus rhodochrous [Yeom 2008]
- 1.02 mM for Benzonitrile (mutant K9A, pH 7.5, 25°C); Rhodococcus rhodochrous [Yeom 2008]
- 1.07 mM for Benzonitrile (wild-type, pH 7.5, 25°C); Rhodococcus rhodochrous [Yeom 2008]
- 1.14 mM for acrylonitrile; Rhodococcus rhodochrous [Kobayashi 1990]
- 1.15 mM for glutaronitrile (mutant L79A, pH 7.5, 25°C); Rhodococcus rhodochrous [Yeom 2008]
- 1.19 mM for glutaronitrile (mutant K9A, pH 7.5, 25°C); Rhodococcus rhodochrous [Yeom 2008]
- 1.19 mM for m-tolunitrile (mutant Y142F, pH 7.5, 25°C); Rhodococcus rhodochrous [Yeom 2008]
- 1.24 mM for glutaronitrile (wild-type, pH 7.5, 25°C); Rhodococcus rhodochrous [Yeom 2008]
- 1.241 mM for glutaronitrile (wild type enzyme); Rhodococcus rhodochrous [Yeom 2008]
- 1.25 mM for 2-Cyanopyridine (mutant K9A, pH 7.5, 25°C); Rhodococcus rhodochrous [Yeom 2008]
- 1.49 mM for m-tolunitrile (mutant Y142S, pH 7.5, 25°C); Rhodococcus rhodochrous [Yeom 2008]
- 1.5 mM for 2-Cyanopyridine (mutant L79A, pH 7.5, 25°C); Rhodococcus rhodochrous [Yeom 2008]
- 1.53 mM for 2-Cyanopyridine (wild-type, pH 7.5, 25°C); Rhodococcus rhodochrous [Yeom 2008]
- 1.55 mM for Benzonitrile (at pH 8.0 and 37°C); Fusarium proliferatum [Yusuf 2015]
- 1.56 mM for 2-Cyanopyridine (mutant Y142F, pH 7.5, 25°C); Rhodococcus rhodochrous [Yeom 2008]
- 1.56 mM for glutaronitrile (mutant Y142F, pH 7.5, 25°C); Rhodococcus rhodochrous [Yeom 2008]
- 1.56 mM for glutaronitrile (mutant enzyme Y142F); Rhodococcus rhodochrous [Yeom 2008]
- 1.58 mM for Benzonitrile (mutant Y142A, pH 7.5, 25°C); Rhodococcus rhodochrous [Yeom 2008]
- 1.62 mM for m-tolunitrile (mutant K9A, pH 7.5, 25°C); Rhodococcus rhodochrous [Yeom 2008]
- 1.79 mM for m-tolunitrile (mutant L79A, pH 7.5, 25°C); Rhodococcus rhodochrous [Yeom 2008]
- 1.82 mM for Benzonitrile (mutant Y142S, pH 7.5, 25°C); Rhodococcus rhodochrous [Yeom 2008]
- 1.85 mM for m-tolunitrile (wild-type, pH 7.5, 25°C); Rhodococcus rhodochrous [Yeom 2008]
- 10.28 mM for adiponitrile (pH 7.0, 37°C, partially purified enzyme); Pseudomonas sp. [Dhillon 1999]
- 10.31 mM for 3-Cyanopyridine (pH 7.2, 30°C); Pannonibacter carbonis [Liu 2019]
- 11.26 mM for acetonitrile (pH 7.0, 37°C, partially purified enzyme); Pseudomonas sp. [Dhillon 1999]
- 12.27 mM for Benzonitrile (pH 7.0, 37°C, partially purified enzyme); Pseudomonas sp. [Dhillon 1999]
- 17.9 mM for Succinonitrile (pH 7.0, 30°C); Pseudomonas fluorescens [Kim 2009]
- 18.9 mM for Crotonitrile; Rhodococcus rhodochrous [Kobayashi 1990]
- 2-3 mM for Fumaronitrile (pH 7.0, 30°C); Pseudomonas fluorescens [Kim 2009]
- 23.3 mM for acrylonitrile (pH 7.0, 30°C); Pseudomonas fluorescens [Kim 2009]
- 23.8 mM for Benzonitrile (pH 7.0, 30°C); Pseudomonas fluorescens [Kim 2009]
- 24 mM for glutaronitrile (pH 7.0, 30°C); Pseudomonas fluorescens [Kim 2009]
- 25.3 mM for sebaconitrile (pH 7.0, 30°C); Pseudomonas fluorescens [Kim 2009]
- 3.45 mM for Benzonitrile (mutant Y142F, pH 7.5, 25°C); Rhodococcus rhodochrous [Yeom 2008]
- 3.47 mM for Malononitrile (in 20 mM potassium phosphate, pH 7.4, with 1 mM dithiothreitol, at 80°C); Pyrococcus abyssi [Mueller 2006]
- 3.47 mM for Malononitrile (pH 7.4, 80°C); Pyrococcus abyssi [Mueller 2006]
- 3.7-5 mM for 2-Cyanopyridine (mutant Y142S, pH 7.5, 25°C); Rhodococcus rhodochrous [Yeom 2008]
- 43.9 mM for Propionitrile (pH 7.0, 30°C); Pseudomonas fluorescens [Kim 2009]
- 47 mM for glutaronitrile (at 30°C in 50 mM sodium phosphate buffer (pH 7.5) and 1 mM dithiothreitol); uncultured bacterium [Bayer 2011]
- 5.88 mM for acrylonitrile (pH 7.0, 37°C, partially purified enzyme); Pseudomonas sp. [Dhillon 1999]
- 7.63 mM for 3-Cyanopyridine (pH 7.5, temperature not specified in the publication); Thermotoga maritima [Chen 2015]
- 73.1 mM for 3-Cyanopyridine (at pH 7.0 and 30°C); Cereibacter sphaeroides [Wang 2014]
- 9.48 mM for Fumaronitrile (in 20 mM potassium phosphate, pH 7.4, with 1 mM dithiothreitol, at 80°C); Pyrococcus abyssi [Mueller 2006]
- 9.48 mM for Fumaronitrile (pH 7.4, 80°C); Pyrococcus abyssi [Mueller 2006]

Enzyme: EC 3.5.5.7: Aliphatic nitrilase.

References:
[Kobayashi 1992] Kobayashi, M.; Yanak, N.; Nagasawa, T.; Yamada, H. Primary structure of an aliphatic nitrile-degrading enzyme, aliphatic nitrilase, from Rhodococcus rhodocrous K22 and expression of its gene and identification of its active site residue (1992), Biochemistry, 31, 9000-9007.
[Kobayashi 1990] Kobayashi, M.; Yanaka, N.; Nagasawa, T.; Yamada, H. Purification and characterization of a novel nitrilase of Rhodococcus rhodochrous K22 that acts on aliphatic nitriles (1990), J. Bacteriol., 172, 4807-4815.
[Levy-Schil 1995] Levy-Schil, S.; Soubrier, F.; Crutz-Le Coq, A.M.; Faucher, D.; Crouzet, J.; Petre, D. Aliphatic nitrilase from a soil-isolated Comamonas testosteroni sp.: gene cloning and overexpression, purification and primary structure (1995), Gene, 161, 15-20.
[Dhillon 1999] Dhillon, J.; Chhatre, S.; Shanker, R.; Shivaraman, N. Transformation of aliphatic and aromatic nitriles by a nitrilase from Pseudomonas sp. (1999), Can. J. Microbiol., 45, 811-815.
[Dias 2000] Dias, J.C.T.; Rezende, R.P.; Rosa, C.A.; Lachance, M.A.; Linardi, V.R. Enzymatic degradation of nitriles by a Candida guilliermondii UFMG-Y65 (2000), Can. J. Microbiol., 46, 525-531.
[Mueller 2006] Mueller, P.; Egorova, K.; Vorgias, C.E.; Boutou, E.; Trauthwein, H.; Verseck, S.; Antranikian, G. Cloning, overexpression, and characterization of a thermoactive nitrilase from the hyperthermophilic archaeon Pyrococcus abyssi (2006), Protein Expr. Purif., 47, 672-681.
[Yeom 2008] Yeom, S.J.; Kim, H.J.; Lee, J.K.; Kim, D.E.; Oh, D.K. A determinant residue of substrate specificity in nitrilase from Rhodococcus rhodochrous ATCC 33278 for aliphatic and aromatic nitriles (2008), Biochem. J., 415, 401-407.
[Mukherjee 2006] Mukherjee, C.; Zhu, D.; Biehl, E.R.; Hua, L. Exploring the synthetic applicability of a cyanobacterium nitrilase as catalyst for nitrile hydrolysis (2006), Eur. J. Org. Chem., 23, 5238-5242.
[Khandelwal 2007] Khandelwal, A.K.; Nigam, V.K.; Choudhury, B.; Mohan, M.K.; Ghosh, P. Optimization of nitrilase production from a new thermophilic isolate (2007), J. Chem. Technol. Biotechnol., 82, 646-651.
[Luo 2008] Luo, H.; Fan, L.; Chang, Y.; Ma, J.; Yu, H.; Shen, Z. Gene cloning, overexpression, and characterization of the nitrilase from Rhodococcus rhodochrous tg1-A6 in E. coli (2008), Appl. Biochem. Biotechnol., 160, 393-400.
[Kim 2009] Kim, J.S.; Tiwari, M.K.; Moon, H.J.; Jeya, M.; Ramu, T.; Oh, D.K.; Kim, I.W.; Lee, J.K. Identification and characterization of a novel nitrilase from Pseudomonas fluorescens Pf-5 (2009), Appl. Microbiol. Biotechnol., 83, 273-283.
[Bayer 2011] Bayer, S.; Birkemeyer, C.; Ballschmiter, M. A nitrilase from a metagenomic library acts regioselectively on aliphatic dinitriles (2011), Appl. Microbiol. Biotechnol., 89, 91-98.
[Thuku 2009] Thuku, R.; Brady, D.; Benedik, M.; Sewell, B. Microbial nitrilases: Versatile, spiral forming, industrial enzymes (2009), J. Appl. Microbiol., 106, 703-727.
[He 2011] He, Y.C.; Ma, C.L.; Xu, J.H.; Zhou, L. A high-throughput screening strategy for nitrile-hydrolyzing enzymes based on ferric hydroxamate spectrophotometry (2011), Appl. Microbiol. Biotechnol., 89, 817-823.
[Fang 2015] Fang, S.; An, X.; Liu, H.; Cheng, Y.; Hou, N.; Feng, L.; Huang, X.; Li, C. Enzymatic degradation of aliphatic nitriles by Rhodococcus rhodochrous BX2, a versatile nitrile-degrading bacterium (2015), Biores. Technol., 185, 28-34.
[Yusuf 2015] Yusuf, F.; Rather, I.A.; Jamwal, U.; Gandhi, S.G.; Chaubey, A. Cloning and functional characterization of nitrilase from Fusarium proliferatum AUF-2 for detoxification of nitriles (2015), Funct. Integr. Genomics, 15, 413-424.
[Zhang 2014] Zhang, L.; Yin, B.; Wang, C.; Jiang, S.; Wang, H.; Yuan, Y.A.; Wei, D. Structural insights into enzymatic activity and substrate specificity determination by a single amino acid in nitrilase from Synechocystis sp. PCC6803 (2014), J. Struct. Biol., 188, 93-101.
[Wang 2014] Wang, H.; Li, G.; Li, M.; Wei, D.; Wang, X. A novel nitrilase from Rhodobacter sphaeroides LHS-305: cloning, heterologous expression and biochemical characterization (2014), World J. Microbiol. Biotechnol., 30, 245-252.
[Novikov 2017] Novikov, A.; Riabchenko, L.; Leonova, T.; Larikova, G.; Lavrov, K.; Glinskii, S.; Yanenko, A. Bacterial strain Alcaligenes denitrificans C-32 containing two nitrilases with different substrate specificities (2017), Appl. Biochem. Microbiol., 53, 786-791 .
[Fan 2017] Fan, H.; Chen, L.; Sun, H.; Wang, H.; Ren, Y.; Wei, D. A novel nitrilase from Ralstonia eutropha H16 and its application to nicotinic acid production (2017), Bioprocess Biosyst. Eng., 40, 1271-1281 .
[Liu 2019] Liu, D.; Xi, L.; Han, D.; Dou, K.; Su, S.; Liu, J. Cloning, expression, and characterization of a novel nitrilase, PaCNit, from Pannonibacter carbonis Q4.6 (2019), Biotechnol. Lett., 41, 583-589 .
[Chen 2015] Chen, Z.; Chen, H.; Ni, Z.; Tian, R.; Zhang, T.; Jia, J.; Yang, S. Expression and characterization of a novel nitrilase from hyperthermophilic bacterium Thermotoga maritima MSB8 (2015), J. Microbiol. Biotechnol., 25, 1660-1669 .
[Brunner 2018] Brunner, S.; Eppinger, E.; Fischer, S.; Groening, J.; Stolz, A. Conversion of aliphatic nitriles by the arylacetonitrilase from Pseudomonas fluorescens EBC191 (2018), World J. Microbiol. Biotechnol., 34, 91 .